SynGO synapse annotation of Flot2
Organism: Rattus norvegicus
Type: Gene Ontology causal activity model
Rationale: Flotillin-2 is found in synaptic proteomes (in detergent-resistant membranes associated to postsynaptic density preparations). It seems to be present in both pre- (SynGO-ID 260) and postsynaptically.. Experimental description: Wistar rats (6-week-old males) were killed by decapitation and forebrains were dissected and stored at -80 °C until use (p. 65).

Annotated activities:
1. activity of Flot2 [cell fractionation, immunodetection assay, mass spectrometry, qualitative western immunoblotting: PMID 21797867]
   occurs in: synapse (part of brain) [PMID 21797867]

Gene products: Flot2